2-cresol
Homo sapiens, Comparative Toxicogenomics Database, MeSH C034047

2-cresol binds to protein:
- ALB (PMID 11334365)

Interactions in context:
- [2-(2-cresyl)-4H-1-3-2-benzodioxaphosphorin-2-oxide binds to and results in decreased activity of BCHE protein] which results in increased abundance of 2-cresol (PMID 22898212)
